Reaction: Spermidine <-> Spermidine (SABIO-RK)

Mus musculus: enzyme. Source: Photoaffinity labeling of a cell surface polyamine binding protein (PMID 7499391).
  - Spermidine => Spermidine; tissue L1210 cell; rate law Michaelis-Menten; 37 °C; Km(Spermidine) 1e-06 M, concentration(Spermidine) 2e-07 to 1e-05 M
  - Spermidine => Spermidine; tissue L1210 cell; inhibited by Methylglyoxal bis(guanylhydrazone); rate law Competitive inhibition; 37 °C; Ki(Methylglyoxal bis(guanylhydrazone)) 7.1e-05 M, concentration(Spermidine) 2e-07 to 1e-05 M, concentration(Methylglyoxal bis(guanylhydrazone)) 0.0001 M
  - Spermidine => Spermidine; tissue L1210 cell; inhibited by N1,N12-Diethylspermine; rate law Competitive inhibition; 37 °C; Ki(N1,N12-Diethylspermine) 3e-06 M, concentration(Spermidine) 2e-07 to 1e-05 M, concentration(N1,N12-Diethylspermine) 1e-05 M
  - Spermidine => Spermidine; tissue L1210 cell; inhibited by N4-Azidosalicylamidoethyl-spermidine; rate law Competitive inhibition; 37 °C; concentration(N4-Azidosalicylamidoethyl-spermidine) 0.0001 M, concentration(Spermidine) 2e-07 to 1e-05 M, Ki(N4-Azidosalicylamidoethyl-spermidine) 5.2e-05 M
  - Spermidine => Spermidine; tissue L1210 cell; inhibited by N1-Azidosalicylamido-norspermine; rate law Competitive inhibition; 37 °C; Ki(N1-Azidosalicylamido-norspermine) 2.3e-05 M, concentration(Spermidine) 2e-07 to 1e-05 M, concentration(N1-Azidosalicylamido-norspermine) 0.0001 M
Mus musculus: enzyme. Source: Regulation of Polyamine Transport by Polyamines and Polyamine Analogs (PMID 8482732).
  - Spermidine => Spermidine; tissue L1210 cell; rate law Michaelis-Menten; 37 °C; Vmax 1.905e-07 ± 4.767e-08 mol s^-1 g^-1, Km(Spermidine) 1.63e-06 ± 4.5e-07 M, concentration(Spermidine) 2e-07 to 1e-05 M